Pathway figure: Proposed CCN3-mediated signaling pathways in placental diseases PE and AIP
Paper: CCN3 Signaling Is Differently Regulated in Placental Diseases Preeclampsia and Abnormally Invasive Placenta. Liyan Duan, et al. Front Endocrinol (Lausanne). 2020;11:597549. PMC7701218, F9
Possible Homo sapiens genes, matched automatically to the figure's text: NOTCH1, CDK4, CDK2, NHS

Caption: Schematic overview of proposed CCN3-mediated signaling pathways in placental diseases PE and AIP. This figure summarizes the results of this study and showed the proposed signaling pathway of CCN3 in placentas of PE and AIP diseases. In early-onset preeclamptic placentas, CCN3 may promote STB and CCT cell cycle progression via p21/Cyclin E1/pRB and FAK/Akt/mTOR pathway. We speculate that the invasion and migration capacities of the EVT may be decreased by subsequently inhibiting FAK/Akt pathway and cleaved Notch/p21 signaling. Increased p53 expression can induce cell apoptosis and decreased p21 that also inducing cell apoptosis, which may result in PE. However, in the late AIP group, CCN3 may mediate cell cycle arrest by bringing about senescence which is advantageous for the differentiation from CTB to STB and EVT. Furthermore, CCN3 may enhance invasion and migration capacities of the trophoblast by activating FAK/Akt pathway. Although an increase in p53 may increase the apoptosis of trophoblast cells, increased p21 may also promote cell viability through an anti-apoptotic pathway, which may contribute to the AIP disease. CCT, cell column trophoblast; EVT, extravillous trophoblast; STB, syncytiotrophoblast.
